Reactions of the 4,5-seco pathway of aerobic biodegradation of estrogens in activated sludge and Novosphingobium sp
Diversity of estrogen biodegradation pathways and application in environmental bioremediation. Jaleela S. Hashem, et al. Front Microbiol. 2025;16(NA). PMC12507874, F4

Reactions of the 4,5-seco pathway of aerobic biodegradation of estrogens in activated sludge and Novosphingobium sp. SLCC, showing intermediates downstream of the A-ring cleavage product (Chen et al., 2017, 2018)
